# Prl6a1
Organism: Mus musculus
Protein name: Prolactin-6A1

Receptors in cell-cell communication lists:
- Prlr (Prolactin receptor): listed by CellTalkDB; PMID 28245452